Pathway figure: Proposed model depicting regulation and role of METTL3 and FTO in BMSC adipogenesis and osteogenesis with regard to osteoporosis
Paper: Regulatory Role of RNA N6-Methyladenosine Modification in Bone Biology and Osteoporosis. Xuejiao Chen, et al. Front Endocrinol (Lausanne). 2019;10:911. PMC6965011, F2
Text mining of the figure suggests these Homo sapiens genes: PPARG, FTO, GDF11, FABP4, JAK1, PTH, PTH1R, RUNX2

Caption: Proposed model depicting regulation and role of METTL3 and FTO in BMSC adipogenesis and osteogenesis with regard to osteoporosis. Working model of the mechanism of METTL3 knockdown increased JAK1/STAT5/C/EBPb pathway, decreased PTH/Pth1r signaling axis, decreased expression of RUNX2, Osterix, and Vegfa and decreased PI3K-Akt signaling pathway. Overexpression of FTO in a GDF11-C/EBPα-dependent mechanism resulted in increase of the Pparg mRNA and the promotion of adipogenesis.
